Pharmacological regulation of the integrated stress response (ISR)
Integrated Stress Response as a Therapeutic Target for CNS Injuries. Lorenzo Romero-Ramírez, et al. Biomed Res Int. 2017;2017:6953156. PMC5425910, F2

Pharmacological regulation of the integrated stress response (ISR). The translation initiation factor eIF2α is phosphorylated (eIF2α-P) by a diverse group of kinases. Phosphorylated eIF2α represses eIF2B inducing translation attenuation as well as activation of a pathway that induces GADD34 forming a complex with PP1c (GADD34:PP1c). This stress-activated complex induces the desphosphorylation of eIF2α-P to restore proteostasis. A constitutively activated complex (CReP:PP1c) dephosphorylates eIF2α-P under basal conditions. Salubrinal inhibits indirectly the activity of both GADD34:PP1c and CReP:PP1c complexes through an unknown target (X). However, Guanabenz and Sephin1 only inhibit the activity of GADD34:PP1c complex. ISRIB overcomes the attenuation of translation induced by eIF2α-P, activating eIF2B downstream of eIF2α. ADP, adenosine diphosphate; ATP, adenosine triphosphate; CReP, constitutive repressor of eIF2α phosphorylation; eIF2α, eukaryotic translation initiation factor 2α; eIF2αB, eukaryotic translation initiation factor 2B; GADD34, growth arrest and DNA-damage inducible 34; ISRIB, integrated stress response inhibitor; P, inorganic phosphate; PP1c, protein phosphatase 1 catalytic subunit.
